Target: RABL6
Organism: Homo sapiens
Identifier: Q3YEC7
Protein name: Rab-like protein 6

Regulation collected from pathway and interaction resources:
- Binding partners, no direction known: CALCOCO2 [HPRD, SPIKE; PMID 16189514]; MDFI [HPRD, InnateDB, SPIKE; PMID 16189514, 16713569]; RBPMS [HPRD, SPIKE; PMID 16189514, 16713569]; SPINK7 [HINT, HPRD, Lit-BM-17, SPIKE; PMID 12646258, 12970870, 17145710]

Intercellular roles and location: intracellular